L-glutamate degradation VI (to pyruvate)

Source: MetaCyc pathway diagram

Processes:
1. glu <=> (2S, 3S)-3-methylaspartate
   catalysed by: glutamate mutase (GlmS, GlmE); glutamate mutase (glutamate mutase ε subunit, MamA) (inhibited by hydrazine); glutamate mutase (MamB, MamA)
2. (2S, 3S)-3-methylaspartate <=> ammonium + mesaconate
   catalysed by: Mal; 3-methylaspartase
3. H2O + mesaconate <=> (S)-citramalate
   catalysed by: citramalate hydrolyase (component I, component II) (inhibited by succinate, (R)-malate, L-tartrate)
4. (S)-citramalate <=> pyruvate + acetate
   catalysed by: citramalate lyase, active form (subunit of citramalyl-S-ACP lyase, subunit of citramalate lyase ACP, subunit of citramalate-ACP transferase)

Identifier: PWY-5087
